Strategies for Mammalian Mesenchymal Stem Cells Differentiation into Primordial Germ Cell-Like Cells: A Review
Strategies for Mammalian Mesenchymal Stem Cells Differentiation into Primordial Germ Cell-Like Cells: A Review. Shabnam Fayezi, et al. Cell J. 2022 Aug;24(8):434-441. PMC9468722, F3

Retinoic acid signaling pathway in the regulation of germ-cell related gene expression. A. On the cell surface, retinol (Rol) by binding to retinol binding protein enters the target stem cell and is converted to all-trans retinoic acid (RA) following the lecithin:retinol acyl transferase (LRAT), retinol dehydrogenase 10 (RDH10) and aldehyde dehydrogenase 1a2 (ALDH1A2) reactions. Then, RA is transferred to the nucleus by binding to cellular retinoic acid binding protein 2 (CRABP2). Once in the nucleus, RA is initially bound to retinoic acid receptors (RARs) and the RA-RARs complex by binding to retinoid X receptors (RXRs) will interact with RA primary response genes (). B. RA primary response genes have some enhancers known as RA response element (RARE) which RARs/RXRs complex binds to, leading to RNApol II activation and increased PGCsrelated genes, including Stella, Fragilis, and Stra8, expression (). C. PcG proteins form a gene-silencing complex for gene expression regulation. RA causes the dissociation of these proteins and activates the differentiationrelated genes expression (, ).

Candidate Homo sapiens genes, from OCR of the figure and alias matching: LRAT, RDH10, STRA8, ALDH1A2, CRABP2
Candidate Mus musculus genes, from OCR of the figure and alias matching: rol, Lrat, Rdh10, Stra8, Aldh1a2, Crabp2
